Pathway figure: TCA pathway
Paper: Unique attributes of cyanobacterial metabolism revealed by improved genome-scale metabolic modeling and essential gene analysis. Jared T. Broddrick, et al. Proc Natl Acad Sci U S A. 2016 Dec 20;113(51):E8344-E8353. PMC5187688, Fig. 5
Automatic matches of the figure's words to Homo sapiens gene names (unchecked): PEPC, CS, ME2, HLA-DRB1

Caption: The TCA pathway. (A) The canonical TCA cycle is shown, with bypasses and alternative reactions present in other cyanobacterial species indicated by dotted lines. (B) The TCA pathway, the proposed biologically relevant TCA process. Insertion loss of function mutants in fum (8S42-O6; synpcc7942_1007), me2 (8S29-J6; synpcc7942_1297), and sucd (8S1-JJ4; synpcc7942_1533) were made (, ), and growth was compared with the WT in both (C) continuous light and (D) cycles of alternating light–dark (12–12 h). Colony area was measured using ImageJ (). Reaction and metabolite abbreviations are given in BiGG format (bigg.ucsd.edu) and found in . ***Significance level of 0.001 (t test).
